MNXR104327: Selenate exchange

Reaction: selenate [side 1] = selenate [side 2]
Mass and charge balanced. Transport between compartments.
Compounds:
- selenate (MNXM2282; chebi:15075), O4Se, charge -2, SMILES O=[Se](=O)([O-])[O-]

The same reaction in each source database:
- BiGG EX_sel_e (Selenate exchange): Selenate [model boundary] = Selenate [extracellular]
- BiGG SELt: Selenate [cytosol] = Selenate [extracellular]
- BiGG SELtex (Selenate transport via diffusion (extracellular to periplasm)): Selenate [periplasm] = Selenate [extracellular]
- Rhea 34887: selenate(in) = selenate(out)
- VMH SELtex: selenate [extracellular] => selenate [periplasm]
